Regulon: YhcF regulon
Species: Bacillus halodurans C-125
Database: RegPrecise 3
Biological process: Multidrug resistance; Multidrug efflux
Regulator family: GntR/Others
Regulator locus tag: BH0383
Regulog: YhcF - Bacillales
Regulator type: Transcription factor
Size: 3 genes in 1 operons
Method: comparative genomics reconstruction; positions are relative to the first gene's start codon

Regulated operons:
Operon BH0384-yhcF-yhcG
  Site: GTGTACTATTTCATTAGCACAA at -51 (score 6)
  BH0384: Hypothetical protein
  yhcF (BH0383): Transcriptional regulator, GntR family
  yhcG (BH0382): ABC-type multidrug transport system, ATPase component
